Text mining of the figure suggests these Mus musculus genes: 106821731, Sp1, Miat, Gm4419

Caption: LncRNAs influence the occurrence and development of diabetes by regulating the NF-κB signaling pathway and ferroptosis. GPX4, glutathione peroxidase 4.
Paper: LncRNAs regulate ferroptosis to affect diabetes and its complications. Qianqian Chen, et al. Front Physiol. 2022;13:993904. PMC9548856, F3
Pathway figure: LncRNAs regulate ferroptosis to affect diabetes and its complications
